Regulon: AphA regulon
Species: Vibrio cholerae O395
Database: CollecTF
Regulator gene: H9L4T0

Activated targets (2):
- VC0395_A0351: site TATGCAATCGAGTTCTCA at NC_009457.1:379473-379490, Beta-gal reporter assay, EMSA, Site directed mutagenesis [PMID:12897002 ], PMID 12897002; site TATGCAATCGAGTTCTCA at NC_009457.1:379473-379490, Beta-gal reporter assay, DNAse footprinting, EMSA [PMID:11489126 ], PMID 11489126; site TATGCAATCGAGTTCTCA at NC_009457.1:379473-379490, EMSA [PMID:15225309 ], PMID 15225309
- VC0395_A0505: site TGCAAGTGAGATATGGA at NC_009457.1:538895-538911, EMSA, Luciferase reporter assay [PMID:20053280 ], PMID 20053280

Repressed targets (1):
- VC0395_0360: site TATGCAACAAATTACACA at NC_009456.1:394567-394584, EMSA, Visual sequence inspection [PMID:12897002 ], PMID 12897002
